Polyunsaturated fatty acid biosynthesis in Bos taurus (Bovine)

Class: Lipid metabolism

Member: Very long chain fatty acid elongase 5, gene ELOVL5, UniProt Q2KJD9, EC 2.3.1.199
  a very-long-chain acyl-CoA + malonyl-CoA + H(+) => a very-long-chain 3-oxoacyl-CoA + CO2 + CoA [RHEA:32727]
  (6Z,9Z,12Z)-octadecatrienoyl-CoA + malonyl-CoA + H(+) => 3-oxo-(8Z,11Z,14Z)-eicosatrienoyl-CoA + CO2 + CoA [RHEA:35379]
  (9Z,12Z,15Z)-octadecatrienoyl-CoA + malonyl-CoA + H(+) => (11Z,14Z,17Z)-3-oxoeicosatrienoyl-CoA + CO2 + CoA [RHEA:36523]
  (9Z)-hexadecenoyl-CoA + malonyl-CoA + H(+) => 3-oxo-(11Z)-octadecenoyl-CoA + CO2 + CoA [RHEA:39675]
  (9Z)-octadecenoyl-CoA + malonyl-CoA + H(+) => 3-oxo-(11Z)-eicosenoyl-CoA + CO2 + CoA [RHEA:36511]
  (11Z)-octadecenoyl-CoA + malonyl-CoA + H(+) => 3-oxo-(13Z)-eicosenoyl-CoA + CO2 + CoA [RHEA:39679]
  (9Z,12Z)-octadecadienoyl-CoA + malonyl-CoA + H(+) => (11Z,14Z)-3-oxoicosa-11,14-dienoyl-CoA + CO2 + CoA [RHEA:36503]
  (6Z,9Z,12Z,15Z)-octadecatetraenoyl-CoA + malonyl-CoA + H(+) => 3-oxo-(8Z,11Z,14Z,17Z)-eicosatetraenoyl-CoA + CO2 + CoA [RHEA:35391]
  (5Z,8Z,11Z,14Z)-eicosatetraenoyl-CoA + malonyl-CoA + H(+) => (7Z,10Z,13Z,16Z)-3-oxodocosatetraenoyl-CoA + CO2 + CoA [RHEA:36475]
  (5Z,8Z,11Z,14Z,17Z)-eicosapentaenoyl-CoA + malonyl-CoA + H(+) => 3-oxo-(7Z,10Z,13Z,16Z,19Z)-docosapentaenoyl-CoA + CO2 + CoA [RHEA:36483]
  Location: Endoplasmic reticulum membrane; Multi-pass membrane protein. Cell projection, dendrite
  Function: Catalyzes the first and rate-limiting reaction of the four reactions that constitute the long-chain fatty acids elongation cycle. This endoplasmic reticulum-bound enzymatic process allows the addition of 2 carbons to the chain of long- and very long-chain fatty acids (VLCFAs) per cycle. Condensing enzyme that acts specifically toward polyunsaturated acyl-CoA with the higher activity toward C18:3(n-6) acyl-CoA. May participate in the production of monounsaturated and of polyunsaturated VLCFAs of different chain lengths that are involved in multiple biological processes as precursors of membrane lipids and lipid mediators (By similarity). In conditions where the essential linoleic and alpha linoleic fatty acids are lacking it is also involved in the synthesis of Mead acid from oleic acid (By similarity).
  Evidence for the pathway: by sequence model
Member: Acyl-CoA 6-desaturase, gene FADS2, UniProt A4FV48, EC 1.14.19.3
  (9Z,12Z)-octadecadienoyl-CoA + 2 Fe(II)-[cytochrome b5] + O2 + 2 H(+) => (6Z,9Z,12Z)-octadecatrienoyl-CoA + 2 Fe(III)-[cytochrome b5] + 2 H2O [RHEA:47140]
  (9Z,12Z,15Z)-octadecatrienoyl-CoA + 2 Fe(II)-[cytochrome b5] + O2 + 2 H(+) => (6Z,9Z,12Z,15Z)-octadecatetraenoyl-CoA + 2 Fe(III)-[cytochrome b5] + 2 H2O [RHEA:47144]
  (9Z,12Z,15Z,18Z,21Z)-tetracosapentaenoyl-CoA + 2 Fe(II)-[cytochrome b5] + O2 + 2 H(+) => (6Z,9Z,12Z,15Z,18Z,21Z)-tetracosahexaenoyl-CoA + 2 Fe(III)-[cytochrome b5] + 2 H2O [RHEA:36999]
  (11E)-octadecenoyl-CoA + 2 Fe(II)-[cytochrome b5] + O2 + 2 H(+) => (6Z,11E)-octadecadienoyl-CoA + 2 Fe(III)-[cytochrome b5] + 2 H2O [RHEA:46064]
  (11Z,14Z)-eicosadienoyl-CoA + 2 Fe(II)-[cytochrome b5] + O2 + 2 H(+) => (8Z,11Z,14Z)-eicosatrienoyl-CoA + 2 Fe(III)-[cytochrome b5] + 2 H2O [RHEA:39567]
  (11Z,14Z,17Z)-eicosatrienoyl-CoA + 2 Fe(II)-[cytochrome b5] + O2 + 2 H(+) => (8Z,11Z,14Z,17Z)-eicosatetraenoyl-CoA + 2 Fe(III)-[cytochrome b5] + 2 H2O [RHEA:39571]
  Location: Endoplasmic reticulum membrane; Multi-pass membrane protein
  Evidence for the pathway: by similarity
Member: Fatty acid desaturase 3, gene FADS3, UniProt A4IFP3, EC 1.14.19.-
  an N-acylsphing-4-enine + 2 Fe(II)-[cytochrome b5] + O2 + 2 H(+) => an N-acyl-sphinga-4E,14Z-dienine + 2 Fe(III)-[cytochrome b5] + 2 H2O [RHEA:63928]
  N-(hexanoyl)sphing-4-enine + 2 Fe(II)-[cytochrome b5] + O2 + 2 H(+) => N-hexanoyl-sphinga-4E,14Z-dienine + 2 Fe(III)-[cytochrome b5] + 2 H2O [RHEA:63940]
  sphing-4-enine + 2 Fe(II)-[cytochrome b5] + O2 + 2 H(+) => sphinga-4E,14Z-dienine + 2 Fe(III)-[cytochrome b5] + 2 H2O [RHEA:76483]
  (11E)-octadecenoyl-CoA + 2 Fe(II)-[cytochrome b5] + O2 + 2 H(+) => (11E,13Z)-octadecadienoyl-CoA + 2 Fe(III)-[cytochrome b5] + 2 H2O [RHEA:46056]
  N-acyl-1-deoxysphinganine + 2 Fe(II)-[cytochrome b5] + O2 + 2 H(+) => N-acyl-1-deoxysphing-14Z-enine + 2 Fe(III)-[cytochrome b5] + 2 H2O [RHEA:76487]
  an N-acylsphinganine + 2 Fe(II)-[cytochrome b5] + O2 + 2 H(+) => an N-acylsphing-14Z-enine + 2 Fe(III)-[cytochrome b5] + 2 H2O [RHEA:76563]
  Location: Endoplasmic reticulum membrane; Multi-pass membrane protein
  Evidence for the pathway: by similarity
